A pathway curated in 2 organisms.

Sub-pathway: CDP-3,6-dideoxy-D-mannose from CTP and alpha-D-glucose 1-phosphate
Step 1 of 5:
- Glucose-1-phosphate cytidylyltransferase (EC 2.7.7.33), 2 proteins: alpha-D-glucose 1-phosphate + CTP + H(+) = CDP-D-glucose + diphosphate
Step 2 of 5:
- CDP-glucose 4,6-dehydratase (EC 4.2.1.45), 1 protein: CDP-D-glucose = CDP-4-dehydro-6-deoxy-D-glucose + H2O
Step 4 of 5:
- CDP-paratose synthase (EC 1.1.1.342), 1 protein: CDP-alpha-D-paratose + NADP(+) = CDP-4-dehydro-3,6-dideoxy-alpha-D-glucose + NADPH + H(+)
Step 5 of 5:
- CDP-paratose 2-epimerase (EC 5.1.3.10), 1 protein: CDP-alpha-D-paratose = CDP-3,6-dideoxy-alpha-D-mannose

Pathway: CDP-3,6-dideoxy-D-mannose biosynthesis (nucleotide-sugar biosynthesis).
